# Costello syndrome
KEGG disease H01747
Category: Congenital malformation

Costello syndrome (CS) is a rare multiple congenital abnormality syndrome. Patients present with the typical coarse face, deep palmar and plantar creases, redundant and loose skin, severe failure to thrive, congenital heart defect, and mild to severe mental retardation. Hyperpigmentation and papillomas can also be present. They have an increased risk of malignancy. The majority of patients show a mutation in HRAS.

Genes:
  HRAS (HRas proto-oncogene, GTPase)

Pathways:
  Ras signaling pathway (hsa04014)

Networks:
  MAPK signaling (nt06526)

Parent group:
  Noonan syndrome and related disorders

Classification:
  Human diseases in ICD-11 classification > 20 Developmental anomalies > Multiple developmental anomalies or syndromes > LD2F  Syndromes with multiple structural anomalies, without predominant body system involvement
  Pathway-based classification of diseases > Signal transduction > nt06526  MAPK signaling

Cross-references:
  ICD-11: LD2F.1Y
  MeSH: D056685
  OMIM: 218040

References:
  Schulz AL et al. Mutation and phenotypic spectrum in patients with cardio-facio-cutaneous and Costello syndrome. Clin Genet 73:62-70 (2008) doi:10.1111/j.1399-0004.2007.00931.x
  Kerr B et al. Genotype-phenotype correlation in Costello syndrome: HRAS mutation analysis in 43 cases. J Med Genet 43:401-5 (2006) doi:10.1136/jmg.2005.040352
